anthranilate degradation IV (aerobic)
Source: HumanCyc, through Pathway Commons. Organism: Homo sapiens.
Pathway Commons derived these pairs by rule from the database's reactions. Any PMIDs belong to those reactions, and may not test the pair.

Network:
- anthranilate is used to produce 3-hydroxyanthranilate, FAD(3-).

Genes (0): 
Small molecules (3): 3-hydroxyanthranilate; FAD(3-); anthranilate